MNXR202698: reaction in the MetaNetX namespace

Reaction: sn-glycero-3-phospho-(1'-sn-glycerol) (MNXM114381) + 1-tetradecanoyl-sn-glycero-3-phospho-(3'-tetradecanoyl-1'-sn-glycerol) (MNXM1412326) = 2 1-tetradecanoyl-sn-glycero-3-phospho-(1'-sn-glycerol) (MNXM1371574)
Mass and charge balanced.
Compounds:
- sn-glycero-3-phospho-(1'-sn-glycerol) (MNXM114381; chebi:64717), C6H14O8P, charge -1, SMILES O=P([O-])(OC[C@H](O)CO)OC[C@@H](O)CO
- 1-tetradecanoyl-sn-glycero-3-phospho-(3'-tetradecanoyl-1'-sn-glycerol) (MNXM1412326; chebi:232640), C34H66O10P, charge -1, SMILES CCCCCCCCCCCCCC(=O)OC[C@@H](O)COP(=O)([O-])OC[C@@H](O)COC(=O)CCCCCCCCCCCCC
- 1-tetradecanoyl-sn-glycero-3-phospho-(1'-sn-glycerol) (MNXM1371574; chebi:72826), C20H40O9P, charge -1, SMILES CCCCCCCCCCCCCC(=O)OC[C@@H](O)COP(=O)([O-])OC[C@@H](O)CO

The same reaction in each source database:
- Rhea 77611: 2 1-tetradecanoyl-sn-glycero-3-phospho-(1'-sn-glycerol) = 1-tetradecanoyl-sn-glycero-3-phospho-(3'-tetradecanoyl-1'-sn-glycerol) + sn-glycero-3-phospho-(1'-sn-glycerol)
